Type: chemical
Organism: Homo sapiens

Targets:
- [this chemical] down-regulates CYP19A1 by chemical inhibition. Other

Regulator: exemestane
Identifier: CHEBI:4953